Balance between stress tolerance and productivity modes is reflected by the antagonistic action of ABA and CK signaling
From Survival to Productivity Mode: Cytokinins Allow Avoiding the Avoidance Strategy Under Stress Conditions. Avishai Avni, et al. Front Plant Sci. 2020;11:879. PMC7343901, F9

The balance between stress tolerance and productivity modes is reflected by the antagonistic action of ABA and CK signaling. Schematic representation of the working model demonstrating the regulatory role of CKs in promoting productivity under abiotic stress by inactivating SnRK2 the key component of ABA signaling pathway. Under stress conditions, CKs inactivate SnRK2 and inhibit ABA signaling pathway and the downstream upregulation of stress related genes and growth promotion via CK-responsive genes. The model suggests a molecular mechanism underlying the behavior of CK over-expressing transgenic plants under mild abiotic stress conditions for short periods. This model has been partially adapted from .
